COPS3: innate immunity interactions
Curated in InnateDB. Organism: Homo sapiens.

COPS3 interacts with PTGS2 (physical association). anti tag coimmunoprecipitation, epithelial cell, cervical cancer cell line, PMID 17429597; affinity chromatography technology, PMID 17429597; coimmunoprecipitation, epithelial cell, cervical cancer cell line, PMID 17429597
Complex of 6 interactors (physical association). anti bait coimmunoprecipitation, T cell, T-lymphocyte cell line, PMID 19444310
Complex of 8 interactors (physical association). chromatography technology, myeloblast, promyelocytic leukemia cell line, PMID 9535219
NEDD8 interacts with COPS3 (physical association). affinity chromatography technology, PMID 21145461; affinity chromatography technology, PMID 16503656; anti tag coimmunoprecipitation, epithelial cell, embryonic kidney cell line, PMID 21145461
NOD1 physically interacts with COPS3 (physical interaction). two hybrid, PMID 17337451; anti tag coimmunoprecipitation, kidney cell line, PMID 17337451